Type: natural product, approved drug

Targets:
KCa1.1 [KCNMA1] (channel blocker; pIC50 5.0; human; PMID 1331975)
KCa2.2 [KCNN2] (channel blocker, inhibition; pKi 6.5; human; PMID 38352826)
KCa2.3 [KCNN3] (channel blocker, inhibition; pKi 6.3; human; PMID 38352826)

Ligand: tetrandrine